Organism: Pasteurella multocida (strain Pm70)

Sub-pathway: L-asparagine from L-aspartate (ammonia route)
Step 1 of 1: Aspartate--ammonia ligase, gene asnA (PM1574), UniProt Q9CKN6, EC 6.3.1.1
  L-aspartate + NH4(+) + ATP = L-asparagine + AMP + diphosphate + H(+) [RHEA:11372]
  Location: Cytoplasm
  Evidence for the pathway: by sequence model

Pathway: L-asparagine biosynthesis (amino-acid biosynthesis) in Pasteurella multocida (strain Pm70).
